# DNA-PK-Ku complex

Organism: Homo sapiens

## Subunits
DNA-dependent protein kinase catalytic subunit (PRKDC, UniProt P78527), EC 2.7.11.1. Serine/threonine-protein kinase that acts as a molecular sensor for DNA damage. Involved in DNA nonhomologous end joining (NHEJ) required for double-strand break (DSB) repair and V(D)J recombination. Must be bound to DNA to express its catalytic properties. Promotes processing of hairpin DNA structures in V(D)J recombination by activation of the hairpin endonuclease artemis (DCLRE1C). The assembly of the DNA-PK complex at DNA ends is also required for the NHEJ ligation step. Required to protect and align broken ends of DNA. May also act as a scaffold protein to aid the localization of DNA repair proteins to the site of damage. Found at the ends of chromosomes, suggesting a further role in the maintenance of telomeric stability and the prevention of chromosomal end fusion. Also involved in modulation of transcription. Recognizes the substrate consensus sequence [ST]-Q. Phosphorylates 'Ser-139' of histone variant H2AX/H2AFX, thereby regulating DNA damage response mechanism. Phosphorylates DCLRE1C, c-Abl/ABL1, histone H1, HSPCA, c-jun/JUN, p53/TP53, PARP1, POU2F1, DHX9, SRF, XRCC1, XRCC1, XRCC4, XRCC5, XRCC6, WRN, MYC and RFA2. Can phosphorylate C1D not only in the presence of linear DNA but also in the presence of supercoiled DNA. Ability to phosphorylate TP53/p53 in the presence of supercoiled DNA is dependent on C1D
X-ray repair cross-complementing protein 5 (XRCC5, UniProt P13010), EC 3.6.4.-. Single-stranded DNA-dependent ATP-dependent helicase. Has a role in chromosome translocation. The DNA helicase II complex binds preferentially to fork-like ends of double-stranded DNA in a cell cycle-dependent manner. It works in the 3'-5' direction. Binding to DNA may be mediated by XRCC6. Involved in DNA non-homologous end joining (NHEJ) required for double-strand break repair and V(D)J recombination. The XRCC5/6 dimer acts as regulatory subunit of the DNA-dependent protein kinase complex DNA-PK by increasing the affinity of the catalytic subunit PRKDC to DNA by 100-fold. The XRCC5/6 dimer is probably involved in stabilizing broken DNA ends and bringing them together. The assembly of the DNA-PK complex to DNA ends is required for the NHEJ ligation step. In association with NAA15, the XRCC5/6 dimer binds to the osteocalcin promoter and activates osteocalcin expression. The XRCC5/6 dimer probably also acts as a 5'-deoxyribose-5-phosphate lyase (5'-dRP lyase), by catalyzing the beta-elimination of the 5' deoxyribose-5-phosphate at an abasic site near double-strand breaks. XRCC5 probably acts as the catalytic subunit of 5'-dRP activity, and allows to 'clean' the termini of abasic sites, a class of nucleotide damage commonly associated with strand breaks, before such broken ends can be joined. The XRCC5/6 dimer together with APEX1 acts as a negative regulator of transcription.
X-ray repair cross-complementing protein 6 (XRCC6, UniProt P12956), EC 3.6.4.-; 4.2.99.-. Single-stranded DNA-dependent ATP-dependent helicase. Has a role in chromosome translocation. The DNA helicase II complex binds preferentially to fork-like ends of double-stranded DNA in a cell cycle-dependent manner. It works in the 3'-5' direction. Binding to DNA may be mediated by XRCC6. Involved in DNA non-homologous end joining (NHEJ) required for double-strand break repair and V(D)J recombination. The XRCC5/6 dimer acts as regulatory subunit of the DNA-dependent protein kinase complex DNA-PK by increasing the affinity of the catalytic subunit PRKDC to DNA by 100-fold. The XRCC5/6 dimer is probably involved in stabilizing broken DNA ends and bringing them together. The assembly of the DNA-PK complex to DNA ends is required for the NHEJ ligation step. Required for osteocalcin gene expression. Probably also acts as a 5'-deoxyribose-5-phosphate lyase (5'-dRP lyase), by catalyzing the beta-elimination of the 5' deoxyribose-5-phosphate at an abasic site near double-strand breaks. 5'-dRP lyase activity allows to 'clean' the termini of abasic sites, a class of nucleotide damage commonly associated with strand breaks, before such broken ends can be joined. The XRCC5/6 dimer together with APEX1 acts as a negative regulator of transcription.